BMP Pathway in Blood Vessel and Lymphatic Vessel Biology
The BMP Pathway in Blood Vessel and Lymphatic Vessel Biology. Ljuba C. Ponomarev, et al. Int J Mol Sci. 2021 Jun;22(12):6364. PMC8232321, F1

Core of the BMP- and TGFβ-SMAD signaling pathways (details are provided in the text). The lower part of this figure represents the main interaction specificities of the different types of BMP ligands. * Co-receptor binding is not necessary for every ligand–receptor combination. Abbreviations: ACTRIIa/b: activin receptor type-2a/b; ALK: activin receptor-like kinase; BMP: bone morphogenetic protein; BMPRII: BMP Type 2 receptor; CoF: co-factors; MAPK: mitogen-activated protein kinase; P: phosphorylation; PI3K: phosphoinositide 3 kinases; RGM: repulsive guidance molecules; R-SMAD: receptor-regulated SMAD protein; Smurf: SMAD ubiquitin regulatory factors; TGFβ: transforming growth factor β.

Automatic matches of the figure's words to Homo sapiens gene names (unchecked): SMAD5, SMAD1, SMAD6, SMAD7, SMAD4, SMAD2, SMAD3
Automatic matches of the figure's words to Mus musculus gene names (unchecked): Smad5, Smad1, Smad6, Smad7, Bmp2, Bmp6, Smad4, Smad2, Smad3
